Reaction: H2O + Chlorophyll a <-> Phytol + Chlorophyllide a (SABIO-RK)
Pathways: Biosynthesis of secondary metabolites; Metabolic pathways; Porphyrin and chlorophyll metabolism
KEGG Reaction: R05618
MetaNetX Reaction: MNXR149258

Citrus sinensis: chlorophyllase (EC 3.1.1.14).
  - H2O + Chlorophyll a => Phytol + Chlorophyllide a; pH 7, 37 °C; concentration(Chlorophyll a) 0 to 2e-06 M, specific enz. activity 0.0001176 mol s^-1 g^-1, Km(Chlorophyll a) 1.76e-06 M
Triticum aestivum: chlorophyllase (EC 3.1.1.14). Source: Mechanistic analysis of wheat chlorophyllase (PMID 15913540).
  - H2O + Chlorophyll a => Phytol + Chlorophyllide a